Ttll9-/- mice sperm flagella show shortening of doublet 7, reduction of doublet 5 polyglutamylation and a stall in beating. - PMID:27257088 - KRC
GO-CAM causal activity model. Organism: Mus musculus.

Steps, upstream to downstream:
1. activity of Ttll9 [PMID 27257088]
   is causally upstream of or within step 2 (protein polyglutamylation) [PMID 27257088]

2. protein polyglutamylation
   input: axonemal microtubule [PMID 27257088]
   occurs in: sperm [PMID 27257088]
   is causally upstream of, positive effect (+) step 3 (flagellated sperm motility) [PMID 27257088]

3. flagellated sperm motility
   occurs in: sperm [PMID 27257088]

Gene products: Ttll9